One subsystem of Lesiczka2024 - Genome-scale metabolic model of Rickettsia helvetica (BioModels MODEL2404170002), a genome-scale metabolic model of Rickettsia helvetica: 24 reactions and 17 genes.
The model assigns no subsystems; reactions are grouped by the KEGG pathway of their KEGG reaction, so a group may be only a fragment of its pathway.

reaction | equation | compartment | EC | gene rule | PMID
Cytosine deaminase | Cytosine + H2O + H+ => Ammonium + Uracil | cytosol | 3.5.4.1 | Ir9_Rh_00423 | -
Cytidylate kinase (CMP) | ATP + CMP <=> ADP + CDP | cytosol | 2.7.4.14, 2.7.4.25 | Ir9_Rh_01404 | -
Nucleoside-diphosphate kinase (ATP:CDP) | ATP + CDP <=> ADP + CTP | cytosol | 2.7.4.6 | Ir9_Rh_00621 | -
DCTP deaminase | CTP + H2O + H+ => Ammonium + UTP | cytosol | 3.5.4.13 | Ir9_Rh_00646 | -
CTP synthase  NH3 | ATP + Ammonium + UTP => ADP + CTP + 2 H+ + Phosphate | cytosol | 6.3.4.2 | Ir9_Rh_01140 | -
Nucleoside-triphosphatase (CTP) | CTP + H2O => CDP + H+ + Phosphate | cytosol | 3.6.1.15, 3.6.1.5 | Ir9_Rh_00063 or Ir9_Rh_01569 | -
Ribonucleoside-diphosphate reductase (CDP) | CDP + Reduced thioredoxin => DCDP + H2O + Oxidized thioredoxin | cytosol | 1.17.4.1 | Ir9_Rh_00518 or Ir9_Rh_01281 or (Ir9_Rh_01281 and Ir9_Rh_01283) or (Ir9_Rh_00518 and Ir9_Rh_01281 and Ir9_Rh_01283) | -
Cytidylate kinase (dCMP) | ATP + DCMP <=> ADP + DCDP | cytosol | 2.7.4.13, 2.7.4.14, 2.7.4.25 | Ir9_Rh_01404 | -
Nucleoside-diphosphate kinase (ATP:dCDP) | ATP + DCDP <=> ADP + DCTP | cytosol | 2.7.4.6 | Ir9_Rh_00621 | -
DCTP deaminase | DCTP + H2O + H+ => DUTP + Ammonium | cytosol | 3.5.4.13 | Ir9_Rh_00646 | -
DUTP diphosphatase | DUTP + H2O => DUMP + H+ + Diphosphate | cytosol | 3.6.1.-, 3.6.1.23, 3.6.1.9 | Ir9_Rh_01169 | -
Thymidylate synthase (FAD dependent) | DUMP + H+ + 5,10-Methylenetetrahydrofolate + NADPH => DTMP + NADP+ + 5,6,7,8-Tetrahydrofolate | cytosol | 2.1.1.148 | Ir9_Rh_00995 | -
DTMP kinase | ATP + DTMP <=> ADP + DTDP | cytosol | 2.7.4.12, 2.7.4.13, 2.7.4.9 | Ir9_Rh_00162 | -
Nucleoside-diphosphate kinase (ATP:dTDP) | ATP + DTDP <=> ADP + DTTP | cytosol | 2.7.4.6 | Ir9_Rh_00621 | -
Uridylate kinase (dUMP) | ATP + DUMP <=> ADP + DUDP | cytosol | 2.7.4.13, 2.7.4.4, 2.7.4.9 | Ir9_Rh_00765 | -
Nucleoside-diphosphate kinase (ATP:dUDP) | ATP + DUDP <=> ADP + DUTP | cytosol | 2.7.4.6 | Ir9_Rh_00621 | -
Thioredoxin reductase (NADPH) | H+ + NADPH + Oxidized thioredoxin => NADP+ + Reduced thioredoxin | cytosol | 1.6.4.5, 1.8.1.9 | Ir9_Rh_01244 or Ir9_Rh_01273 or (Ir9_Rh_00518 and Ir9_Rh_01244) | -
Ribonucleoside-diphosphate reductase (UDP) | Reduced thioredoxin + UDP => DUDP + H2O + Oxidized thioredoxin | cytosol | 1.17.4.1 | Ir9_Rh_00518 or Ir9_Rh_01281 or (Ir9_Rh_01281 and Ir9_Rh_01283) or (Ir9_Rh_00518 and Ir9_Rh_01281 and Ir9_Rh_01283) | -
CTP synthase (glutamine) | ATP + L-Glutamine + H2O + UTP => ADP + CTP + L-Glutamate + 2 H+ + Phosphate | cytosol | 6.3.4.2 | Ir9_Rh_01140 | -
Nucleoside-diphosphate kinase (ATP:UDP) | ATP + UDP <=> ADP + UTP | cytosol | 2.7.4.6 | Ir9_Rh_00621 | -
Nucleoside triphosphate pyrophosphorylase (utp) | H2O + UTP => H+ + Diphosphate + UMP | cytosol | 3.6.1.8, 3.6.1.9 | Ir9_Rh_00394 | -
UMP kinase | ATP + UMP <=> ADP + UDP | cytosol | 2.7.4.14, 2.7.4.22, 2.7.4.4 | Ir9_Rh_00765 or Ir9_Rh_01404 | -
Dihydoorotic acid dehydrogenase | NADH + Orotate + H+ => (S)-Dihydroorotate + NAD+ | cytosol | 1.3.1.14 | - | -
5-Methylcytosine aminohydrolase | 5-Methylcytosine + H2O + H+ => Ammonium + Thymine | cytosol | 3.5.4.1 | Ir9_Rh_00423 | -

Genes: Ir9_Rh_00423, Ir9_Rh_01140, Ir9_Rh_01404, Ir9_Rh_00646, Ir9_Rh_00162, Ir9_Rh_01169, Ir9_Rh_00621, Ir9_Rh_00063, Ir9_Rh_01569, Ir9_Rh_00394, Ir9_Rh_00518, Ir9_Rh_01281, Ir9_Rh_01283, Ir9_Rh_00995, Ir9_Rh_01244, Ir9_Rh_01273, Ir9_Rh_00765

Subsystem: Pyrimidine metabolism